# probable transcriptional regulator (PA4769); also called lldR

Organism: Pseudomonas aeruginosa PAO1
Location: Cytoplasmic
General function: regulation of transcription, DNA-templated
Specific function: sequence-specific DNA binding transcription factor activity

## Gene Ontology
Function: sequence-specific DNA binding transcription factor activity
Process: regulation of transcription, DNA-templated